UAMC00132
Bos taurus, Comparative Toxicogenomics Database, MeSH C524159

Interactions in context:
- UAMC00132 inhibits the reaction [[DPP8 protein co-treated with DPP9 protein] results in increased cleavage of alanylproline-4-nitroanilide] (PMID 19188489)
- UAMC00132 inhibits the reaction [[DPP8 protein co-treated with DPP9 protein] results in increased cleavage of glycylproline 4-nitroanilide] (PMID 19188489)
